ccdc39 (ZFIN:ZDB-GENE-110603-1)
Organism: Danio rerio
Type: Gene Ontology causal activity model

Annotated activities:
- ccdc39 acts causally upstream of or within determination of left/right symmetry [mutant phenotype: PMID 21131972]